ADAM11
Organism: Homo sapiens
Protein name: Disintegrin and metalloproteinase domain-containing protein 11

Receptors in cell-cell communication lists:
1. ITGA4 (Integrin alpha-4): listed by ConnectomeDB2025, LIANA consensus, NicheNet v2, connectomeDB2020; plasma membrane ligand; PMID 28913673
2. CCR4 (C-C chemokine receptor type 4): listed by Kirouac 2010 (via LIANA), NicheNet v2, OmniPath ligrecextra; stimulation